Roles of c-Jun N-Terminal Kinase (JNK) in Infectious Diseases
The Roles of c-Jun N-Terminal Kinase (JNK) in Infectious Diseases. Jing Chen, et al. Int J Mol Sci. 2021 Sep;22(17):9640. PMC8431791, F2

Mechanisms for the activation of the JNK signaling pathway. These MAPK kinase kinase (MAPKKK) proteins are activated by small GTPases (Rac, Rho, and cdc42) of the Rho family, which activate in response to various stress stimuli. JIP-1 and JLP act as scaffold proteins that bind the upstream kinases MAPKKK, MAPK kinase (MAPKK), and the MAPK (JNK) into a specific signaling module. Subsequently, JNK is activated and translocated into the nucleus and phosphorylates specific substrates, such as activator protein 1 (AP-1), activating transcription factor (ATF), p53, Elk1, and B-cell lymphoma 2 (Bcl-2). The activation of these downstream substrates regulates a wide range of cellular transcription profiles and subsequently induces numerous cellular processes.

Text mining of the figure suggests these Homo sapiens genes: RHO, CDC42, ELK1
Text mining of the figure suggests these Mus musculus genes: Rho, Cdc42, Elk1, Bc1
